Pathway figure: Non-amyloidogenic and amyloidogenic pathways in AD neurons
Paper: Nucleic Acid-Based Theranostics for Tackling Alzheimer's Disease. Madhuri Chakravarthy, et al. Theranostics. 2017;7(16):3933-3947. PMC5667416, F1

Caption: Non-amyloidogenic and amyloidogenic pathways in AD neurons. In the amyloidogenic pathway the APP is aberrantly spliced by BACE1 and γ-secretase to overproduce toxic Aβ species.
